A KEGG ortholog group

## Pathways
RNA polymerase (map03020)

## Functional classification
KEGG Orthology (KO) > Brite Hierarchies > Protein families: genetic information processing > Transcription machinery
Transcription machinery > Eukaryotic type > RNA polymerase III system > RNA polymerase III > Pol III specific subunits
RNA polymerases [br01611.html] > RNA polymerases in prokaryotes and eukaryotes

Name of this ortholog: DNA-directed RNA polymerase III subunit RPC9
KEGG ortholog K25304
Symbol: RPC9, CRCP

## Genes in model organisms
Homo sapiens (human): CRCP
Mus musculus (house mouse): Crcp
Drosophila melanogaster (fruit fly): Polr3I
Caenorhabditis elegans (nematode): M106.7
Saccharomyces cerevisiae (budding yeast): RPC17
Arabidopsis thaliana (thale cress): AT3G28956
Rattus norvegicus (rat): Crcp
Danio rerio (zebrafish): crcp
Schizosaccharomyces pombe (fission yeast): rpc17
Oryza sativa japonica (Japanese rice): 4352240

## References
Hu P et al. Characterization of human RNA polymerase III identifies orthologues for Saccharomyces cerevisiae RNA polymerase III subunits. Mol Cell Biol 22:8044-55 (2002) doi:10.1128/MCB.22.22.8044-8055.2002
Siaut M et al. An Rpb4/Rpb7-like complex in yeast RNA polymerase III contains the orthologue of mammalian CGRP-RCP. Mol Cell Biol 23:195-205 (2003) doi:10.1128/MCB.23.1.195-205.2003
